Regulated entity: KEAP1
Type: protein
Organism: Homo sapiens
Identifier: Q14145
Protein name: Kelch-like ECH-associated protein 1

Curated causal relations that act on it:
BAP1 (Ubiquitin carboxyl-terminal hydrolase BAP1) stabilizes KEAP1 by binding.
  Evidence (PMID 35052618; Homo sapiens, HEK-293 cell): BAP1 directly binds to and deubiquitinates KEAP1. BAP1 stabilizes KEAP1 by binding to the BTB domain.

hydrogen peroxide (small molecule) up-regulates the activity of KEAP1 by chemical modification at CYS613 (VAVTMEPcRKQIDQQ), CYS624 (IDQQNCTc), CYS226 (EFFNLSHcQLVTLIS), CYS622 (KQIDQQNcTC).
  Evidence (PMID 32284348; Homo sapiens): In response to oxidative stress, the direct binding of stressors to reactive cysteine residues results in a conformation change in KEAP1, which inhibits the ubiquitination of NRF2. the sensor for H2O2 consists of four residues within KEAP1: Cys226, Cys613, Cys622, and Cys624.KEAP1 uses multiple sensing mechanisms to coordinate the NRF2-dependent oxidative stress response.

DPP3 (Dipeptidyl peptidase 3) destabilizes KEAP1 by cleavage.
  Evidence (PMID 35278345; Homo sapiens): The influence of DPP3 on the Keap1-Nrf2/ARE signal pathway suggest a direct involvement of DPP3 in the oxidative stress response [8,14,31,53,99,100]. It was shown that DPP3 competes with Nrf2 through the ETGE motif to bind to Keap1 and consequently enhances the translocation of Nrf2 to the nucleus, thereby driving the expression of an array of genes encoding antioxidative enzymes [99]. More specifically, binding of DPP3 to Keap1 releases Nrf2, and thus, prevents its degradation through the 26S proteasome

SQSTM1 (Sequestosome-1) destabilizes KEAP1 by ubiquitination.
  Evidence (PMID 39534872; Homo sapiens): When autophagy is impaired, accumulated SQSTM1 interacts with KEAP1, leading to the proteasomal degradation of KEAP1. This interaction sequesters KEAP1 away from NFE2L2, preventing the ubiquitination and degradation of NFE2L2. Consequently, NFE2L2 is stabilized and translocates to the nucleus, where it dimerizes with sMAF proteins.